One subsystem of iECO26_1355, a genome-scale metabolic model of Escherichia coli O26:H11 str. 11368: 7 reactions and 5 genes.

1. Aminoimidazole riboside facilitated transport periplasm
   Aminoimidazole-riboside [periplasm] <=> Aminoimidazole-riboside [cytosol]
   MetaNetX MNXR95648

2. L cystine uptake via ABC system periplasm, EC 3.6.3.21
   ATP [cytosol] + L Cystine [periplasm] + H2O [cytosol] => ADP [cytosol] + L Cystine [cytosol] + H+ [cytosol] + Phosphate [cytosol]
   MetaNetX MNXR97003

3. Tartrate facilitated transport periplasm
   L-tartrate [periplasm] <=> L-tartrate [cytosol]
   MetaNetX MNXR104724

4. 4 hydroxyphenylacetate transport in via proton symport periplasm
   4-Hydroxyphenylacetate [periplasm] + H+ [periplasm] => 4-Hydroxyphenylacetate [cytosol] + H+ [cytosol]
   Genes: hpaX
   MetaNetX MNXR95020

5. Salicin transport via PEPPyr  periplasm
   Phosphoenolpyruvate [cytosol] + Salicin [periplasm] => Pyruvate [cytosol] + Salicin 6-phosphate [cytosol]
   Genes: ECO26_2137 and ECO26_2138 and ECO26_2139
   MetaNetX MNXR104266

6. Oxaloacetate transport via proton symport 2 H  periplasm
   2 H+ [periplasm] + Oxaloacetate [periplasm] => 2 H+ [cytosol] + Oxaloacetate [cytosol]
   Genes: dctA
   MetaNetX MNXR102101

7. Cellobiose transport via PEPPyr  periplasm
   Cellobiose [periplasm] + Phosphoenolpyruvate [cytosol] => Cellobiose 6 phosphate [cytosol] + Pyruvate [cytosol]
   Genes: ECO26_2137 and ECO26_2138 and ECO26_2139
   MetaNetX MNXR96759

Genes: hpaX, ECO26_2137, ECO26_2138, ECO26_2139, dctA

Subsystem: Transport Inner Membrane